# TTL
Type: protein
Organism: Homo sapiens
Identifier: Q8NG68
Protein name: Tubulin--tyrosine ligase

Targets:
- TTL down-regulates TUBA1A by tyrosination. PMID 22020298
- TTL down-regulates TUBA1B by tyrosination. PMID 22020298
- TTL down-regulates TUBA1C by tyrosination. PMID 22020298
- TTL down-regulates TUBA3E by tyrosination. PMID 22020298
- TTL down-regulates TUBA4A by tyrosination. PMID 22020298
- TTL down-regulates TUBA8 by tyrosination. PMID 22020298
- TTL down-regulates TUBAC Family (protein family) by tyrosination. PMID 22020298
- TTL down-regulates Tubulin (protein family) by tyrosination. PMID 22020298